ppm1bb (ZFIN:ZDB-GENE-041114-185)
GO-CAM causal activity model. Organism: Danio rerio.

Annotated activities:
- ppm1bb acts causally upstream of or within negative regulation of transforming growth factor beta receptor signaling pathway [mutant phenotype: PMID 16751101]